Pathway figure: Two Modulators of Skeletal Development: BMPs and Proteoglycans
Paper: Two Modulators of Skeletal Development: BMPs and Proteoglycans. Elham Koosha, et al. J Dev Biol. 2022 Jun;10(2):15. PMC9036252, F1
Candidate Homo sapiens genes, from OCR of the figure and alias matching: BMPR2, ACVR2A, ACVR2B, SMAD5, SMAD1, RUNX2, TAB1
Candidate Mus musculus genes, from OCR of the figure and alias matching: Bmpr2, Acvr2a, Acvr2b, Smad5, Smad1, Runx2, Smad4, Tab1

Caption: Overview of BMP signalling cascades. BMP homodimers and heterodimers signal through a heterotetrameric complex of serine/threonine kinase BMP type I and type II receptors. In the induced heterotetrameric complex, BMPR type II phosphorylates the GS-domain of BMPR type I to induce canonical and noncanonical BMP signalling pathways. In the canonical pathway, type I receptors phosphorylate Smads 1, 5, or 8 (R-Smad), which form a heteromeric complex with Smad 4, and then translocate to the nucleus. In the nucleus, this complex forms a complex with Runx2 to regulate osteogenic gene expression. The noncanonical signalling cascade, p38 mitogen-activated protein kinase (MAPK), is initiated by TAK1 phosphorylation, which recruits TAB1 and induces the MKK-P38 MAPK signalling pathway. The phosphorylated form of p38 phosphorylates and activates Runx2, Dlx5, and Sp7 transcription factors in the nucleus to initiate the transcription of osteogenic genes. Furthermore, phosphorylated Runx2 promotes the formation of the Smad–Runx2 complex. “Created with BioRender.com (Accessed on 31 January 2022)”.
